Reaction: 100-2 + dTDP-beta-L-rhodinose <-> dTDP + Urdamycin G (SABIO-RK)
Pathways: Biosynthesis of secondary metabolites; Biosynthesis of type II polyketide products
KEGG Reaction: R06667